TPP1: innate immunity interactions
Curated in InnateDB. Organism: Homo sapiens.

CIITA interacts with TPP1 (physical association; TPP1 dna). chromatin immunoprecipitation assays, lymphocyte, Burkitt lymphoma cell line, PMID 18437201